Organism: Homo sapiens

Regulation collected from pathway and interaction resources:
- SOX2 (Transcription factor SOX-2) induces transcription of [this gene product] [TransmiR; PMID 25156079]

Target: hsa-miR-1251-5p
Identifier: MIMAT0005903